Reaction: trans-2-heptadecenoyl-CoA + FADH2 + 2 H(+) = heptadecanoyl-CoA + FAD
Mass and charge balanced.

The same reaction in each source database:
- BiGG: Flavin adenine dinucleotide reduced + (2E)-Heptadecenoyl Coenzyme A = Flavin adenine dinucleotide oxidized + Heptadecanoyl coa
- Rhea: heptadecanoyl-CoA + FAD + H(+) = trans-2-heptadecenoyl-CoA + FADH2
- VMH: Flavin adenine dinucleotide oxidized + heptadecanoyl coa => Flavin adenine dinucleotide reduced + (2E)-Heptadecenoyl Coenzyme A
- VMH: Flavin adenine dinucleotide oxidized + heptadecanoyl coa => Flavin adenine dinucleotide reduced + Trans-Delta-2-Heptadecanoyl Coenzyme A

Names: Medium-Chain Acyl Coenzyme A Dehydrogenase

Source identifiers: BiGG HMR_3178, Rhea 40863, VMH HMR_3178, VMH HPDECECOAm
MetaNetX MNXR158628
